Text mining of the figure suggests these Homo sapiens genes: PIK3CD, PIK3CG, RICTOR, PIK3CB, FOXO3, MLST8, MAPKAP1, AKT1, PIK3R6, IGF1, AKT3, PIK3CA, BCL2L11, MTOR, PIK3R3, PIK3R4, YWHAQ, AKT2, PIK3R5

Caption: . Molecular mechanisms underlying the anticancer effects of aplysin in regulating human breast cancer growth.
Paper: Breast cancer suppression by aplysin is associated with inhibition of PI3K/AKT/FOXO3a pathway. Xinling Zhang, et al. Oncotarget. 2017 Sep 8;8(38):63923-63934. PMC5609973, Figure 7
Pathway figure: Breast cancer suppression by aplysin is associated with inhibition of PI3K/AKT/FOXO3a pathway
